Pathway figure: Alcohol use disorder (AUD)-associated miRNA–mRNA regulatory networks in the nucleus accumbens (NAc), the prefrontal cortex (PFC), the putamen (PUT), and the ventral tegmental area (VTA) of AUD subjects (the Set 1 sample)
Paper: Exploration of alcohol use disorder-associated brain miRNA–mRNA regulatory networks. Yolpanhchana Lim, et al. Transl Psychiatry. 2021;11:504. PMC8487426, F5
Possible Homo sapiens genes, matched automatically to the figure's text: WAS, MAG, ERAP2, CP, RHOG

Caption: CP: Canonical pathways potentially regulated by differentially expressed [absolute fold-change (FC) > 1.3 & P < 0.05] and negatively correlated miRNA–mRNA pairs identified in each brain region were defined using the Ingenuity Pathway Analysis (IPA) miRNA Target Filter function. miRNAs and mRNAs in red symbols: upregulated in AUD patients; miRNAs and mRNAs in green symbols: downregulated in AUD patients.
